MEGF8: pathway-derived functional interactions
Reactome functional interaction network. Organism: Homo sapiens.

MEGF8 is acted on by [expression control] CTCF, SRF.